Organism: Escherichia coli DORA_B_14
Category: Metabolite Pathway / Metabolic

Proteins
Phosphocarrier protein HPr (ptsH, P0AA04)

Compounds and other labels in the diagram
(3R)-3-hydroxymyristoyl-[acp] ; (heptosyl)2-Kdo2-lipid A; (KDO)2-(lauroyl)-lipid IVA; (KDO)2-lipid A; 1,2-Diacyl-sn-glycerol (didodecanoyl, n-C12:0); 2,3-bis[(3R)-3-hydroxymyristoyl]-α-D-glucosaminyl 1-phosphate; 3-deoxy-D-manno-octulosonate; 3-deoxy-D-manno-octulosonate 8-phosphate 	; a-Kdo-(2->4)-a-Kdo-(2->6)-lipid IVA; Acetic acid; Acetyl-CoA; Adenosine diphosphate; Adenosine triphosphate; ADP-L-glycero-β-D-manno-heptose; a holo-[acyl-carrier protein]; CMP-3-deoxy-α-D-manno-octulosonate 	; Coenzyme A; Cytidine monophosphate; Cytidine triphosphate; D-Arabinose 5-phosphate; D-Fructose; D-Ribulose 5-phosphate; dodecanoyl-[acp] ; Fructose 6-phosphate; galactosyl-(glucosyl)2-(heptosyl)3-Kdo2-lipid A-bisphosphate 	; galactosyl-(glucosyl)3-(heptosyl)3-Kdo2-lipid A-bisphosphate 	; galactosyl-glucosyl-(heptosyl)3-Kdo2-lipid A-bisphosphate 	; Glucosamine-1P; Glucosamine 6-phosphate; glucosyl-(heptosyl)2-Kdo2-lipid A; glucosyl-(heptosyl)2-Kdo2-lipid A-phosphate; glucosyl-(heptosyl)3-Kdo2-lipid A-bisphosphate 	; glucosyl-(heptosyl)3-Kdo2-lipid A-phosphate; heptosyl-Kdo2-lipid A; Hydrogen Ion; L-Glutamic acid; L-Glutamine;  lipid A-core; lipid A disaccharide 	; lipid IVA;  myristoyl-[acp]; N-Acetyl-glucosamine 1-phosphate; PE(12:0/10:0); Phosphate; Phosphoenolpyruvic acid; phosphoethanolamine-Kdo2-lipid A; Pyrophosphate; UDP-2-N,3-O-bis[(3R)-3-hydroxytetradecanoyl]-α-D-glucosamine; UDP-3-O-(3-hydroxymyristoyl)-α-D-glucosamine; UDP-3-O-[(3R)-3-hydroxymyristoyl]-N-acetyl-α-D-glucosamine; UDP-D-Galacto-1,4-furanose; UDP-α-D-galactose; Uridine 5'-monophosphate; Uridine diphosphate-N-acetylglucosamine; Uridine diphosphate glucose; Uridine triphosphate; Water; α-Kdo-(2→6)-lipid IVA 	

Summary
E. coli lipid A is synthesized on the cytoplasmic surface of the inner membrane. Starting with either the fructose 6-phosphate produced by glycolysis and pyruvate dehydrogenase or obtained from the interaction with D-fructose interacting with a mannose PTS permease. Fructose 6-phosphate interacts with L-glutamine through a D-fructose-6-phosphate aminotransferase resulting into a L-glutamic acid and a glucosamine 6-phosphate. The latter compound is isomerized through a phosphoglucosamine mutase resulting a glucosamine 1-phosphate. This compound is acetylated, interacting with acetyl-CoA through a bifunctional protein glmU resulting in a Coenzyme A, hydrogen ion and N-acetyl-glucosamine 1-phosphate. The latter interacts with UTP and hydrogen ion through the bifunctional protein glmU resulting in a pyrophosphate and a UDP-N-acetylglucosamine. UDP-N-acetylglucosamine iinteracts with (3R)-3-hydroxymyristoyl-[acp] through an UDP-N-acetylglucosamine acyltransferase resulting in a holo-[acp] and a UDP-3-O[(3R)-3-hydroxymyristoyl]-N-acetyl-alpha-D-glucosamine. The latter continues and reacts with water through UDP-3-O-acyl-N-acetylglucosamine deacetylase resulting in an acetic acid and UDP-3-O-(3-hydroxymyristoyl)-α-D-glucosamine. The latter compound interacts with (3R)-3-hydroxymyristoyl-[acp] through UDP-3-O-(R-3-hydroxymyristoyl)-glucosamine N-acyltransferase releasing a hydrogen ion, a holo-acp and UDP-2-N,3-O-bis[(3R)-3-hydroxytetradecanoyl]-α-D-glucosamine. The latter compound is hydrolase by interacting with water and a UDP-2,3-diacylglucosamine hydrolase resulting in UMP, hydrogen ion and 2,3-bis[(3R)-3-hydroxymyristoyl]-α-D-glucosaminyl 1-phosphate. The latter interacts with a UDP-2-N,3-O-bis[(3R)-3-hydroxytetradecanoyl]-α-D-glucosamine through a lipid A disaccharide synthase resulting in a release of UDP, hydrogen ion and a lipid A disaccharide. The lipid A disaccharide is phosphorylated by an ATP mediated tetraacyldisaccharide 4'-kinase resulting in the release of hydrogen ion and lipid IVA. A D-ribulose 5-phosphate is isomerized with D-arabinose 5-phosphate isomerase 2 resulting in a D-arabinose 5-phosphate. D-arabinose 5-phosphate interacts with water and phosphoenolpyruvic acid through a 3-deoxy-D-manno-octulosonate 8-phosphate synthase resulting in the release of phosphate and 3-deoxy-D-manno-octulosonate 8-phosphate. This compound interacts with water through a 3-deoxy-D-manno-octulosonate 8-phosphate phosphatase thus releasing a phosphate and a 3-deoxy-D-manno-octulosonate. The latter compound interacts with CTP through a 3-deoxy-D-manno-octulosonate cytidylyltransferase resulting in a pyrophosphate and CMP-3-deoxy-α-D-manno-octulosonate. CMP-3-deoxy-α-D-manno-octulosonate and lipid IVA interact with each other through a KDO transferase resulting in CMP, hydrogen ion and alpha-Kdo-(2-->6)-lipid IVA. The latter compound reacts with CMP-3-deoxy-α-D-manno-octulosonate through a KDO transferase resulting in a CMP, hydrogen ion, and a a-Kdo-(2->4)-a-Kdo-(2->6)-lipid IVA. The latter compound can either react with a palmitoleoyl-acp through a palmitoleoyl acyltransferase resulting in the release of a holo-acyl carriere protein and a Kdo2-palmitoleoyl-lipid IVa which in turn reacts with a myristoyl-acp through a myristoyl-acp dependent acyltransferase resulting in a release of a holo-acp and a Kdo2-lipid A, cold adapted, or it can interact with a dodecanoyl-[acp] lauroyl acyltransferase resulting in a holo-[acp] and a (KDO)2-(lauroyl)-lipid IVA. The latter compound reacts with a myristoyl-[acp] through a myristoyl-acyl carrier protein (ACP)-dependent acyltransferase resulting in a holo-[acp], (KDO)2-lipid A. The latter compound reacts with ADP-L-glycero-beta-D-manno-heptose through ADP-heptose:LPS heptosyltransferase I resulting hydrogen ion, ADP, heptosyl-KDO2-lipid A. The latter compound interacts with ADP-L-glycero-beta-D-manno-heptose through ADP-heptose:LPS heptosyltransferase II resulting in ADP, hydrogen ion and (heptosyl)2-Kdo2-lipid A. The latter compound UDP-glucose interacts with (heptosyl)2-Kdo2-lipid A resulting in UDP, hydrogen ion and glucosyl-(heptosyl)2-Kdo2-lipid A. Glucosyl-(heptosyl)2-Kdo2-lipid A (Escherichia coli) is phosphorylated through an ATP-mediated lipopolysaccharide core heptose (I) kinase resulting in ADP, hydrogen ion and glucosyl-(heptosyl)2-Kdo2-lipid A-phosphate. The latter compound interacts with ADP-L-glycero-beta-D-manno-heptose through a lipopolysaccharide core heptosyl transferase III resulting in ADP, hydrogen ion, and glucosyl-(heptosyl)3-Kdo2-lipid A-phosphate. The latter compound is phosphorylated through an ATP-driven lipopolysaccharide core heptose (II) kinase resulting in ADP, hydrogen ion and glucosyl-(heptosyl)3-Kdo2-lipid A-bisphosphate. The latter compound interacts with UDP-alpha-D-galactose through a UDP-D-galactose:(glucosyl)lipopolysaccharide-1,6-D-galactosyltransferase resulting in a UDP, a hydrogen ion and a galactosyl-glucosyl-(heptosyl)3-Kdo2-lipid A-bisphosphate. The latter compound interacts with UDP-glucose through a (glucosyl)LPS α-1,3-glucosyltransferase resulting in a hydrogen ion, a UDP and galactosyl-(glucosyl)2-(heptosyl)3-Kdo2-lipid A-bisphosphate. This compound then interacts with UDP-glucose through a UDP-glucose:(glucosyl)LPS α-1,2-glucosyltransferase resulting in UDP, a hydrogen ion and galactosyl-(glucosyl)3-(heptosyl)3-Kdo2-lipid A-bisphosphate. This compound then interacts with ADP-L-glycero-beta-D-manno-heptose through a lipopolysaccharide core biosynthesis; heptosyl transferase IV; probably hexose transferase resulting in a Lipid A-core. A lipid A-core is then exported into the periplasmic space by a lipopolysaccharide ABC transporter. The lipid A-core is then flipped to the outer surface of the inner membrane by the ATP-binding cassette (ABC) transporter, MsbA. An additional integral membrane protein, YhjD, has recently been implicated in LPS export across the IM. The smallest LPS derivative that supports viability in E. coli is lipid IVA. However, it requires mutations in either MsbA or YhjD, to suppress the normally lethal consequence of an incomplete lipid A . Recent studies with deletion mutants implicate the periplasmic protein LptA, the cytosolic protein LptB, and the IM proteins LptC, LptF, and LptG in the subsequent transport of nascent LPS to the outer membrane (OM), where the LptD/LptE complex flips LPS to the outer surface.

References
PMID 2457575

Pathway: Lipopolysaccharide Biosynthesis (SMP0401575)